Pathway: gluconeogenesis
Organism: Thermoproteus tenax (strain ATCC 35583 / DSM 2078 / JCM 9277 / NBRC 100435 / Kra 1)

Class: Carbohydrate biosynthesis

Member: Triosephosphate isomerase, gene tpiA (TTX_0494), UniProt Q8NKN9, EC 5.3.1.1
  D-glyceraldehyde 3-phosphate = dihydroxyacetone phosphate [RHEA:18585]
  Location: Cytoplasm
  Function: Involved in the gluconeogenesis. Catalyzes stereospecifically the conversion of dihydroxyacetone phosphate (DHAP) to D-glyceraldehyde-3-phosphate (G3P).
  Evidence for the pathway: by sequence model
